# ILF3
Organism: Homo sapiens

Complexes listed under this subunit:
1. ILF3 x2 [PDB; PDB:3p1x]
2. ILF3, BRD3 x2 [PDB; PDB:7rjm]
3. NF90-NF45: ILF2, ILF3 [SIGNOR]
4. ILF3-XPO5 complex: ILF3, XPO5 [CORUM, Compleat; PMID 17765891]
5. DGCR8-ILF3 complex: ILF3, DGCR8 [CORUM, Compleat; PMID 17765891]